Coenzyme M-coenzyme B heterodisulfide reduction in Methanococcus maripaludis (strain DSM 14266 / JCM 13030 / NBRC 101832 / S2 / LL)

Class: Cofactor metabolism

Sub-pathway: coenzyme B and coenzyme M from coenzyme M-coenzyme B heterodisulfide
Step 1 of 1: H(2)/formate:CoB-CoM heterodisulfide,ferredoxin reductase subunit A, gene hdrA (MMP1697), UniProt Q6LWL2, EC 1.8.98.5, 1.8.98.6
  coenzyme B + coenzyme M + 2 reduced [2Fe-2S]-[ferredoxin] + 2 H(+) = coenzyme M-coenzyme B heterodisulfide + 2 H2 + 2 oxidized [2Fe-2S]-[ferredoxin] [RHEA:55748] PMID:24039260
  coenzyme B + coenzyme M + 2 reduced [2Fe-2S]-[ferredoxin] + 2 CO2 = coenzyme M-coenzyme B heterodisulfide + 2 formate + 2 oxidized [2Fe-2S]-[ferredoxin] [RHEA:55752] PMID:20534465, PMID:24039260
  Cofactors: [4Fe-4S] cluster, FAD
  Evidence for the pathway: curator inference
Step 1 of 1: H(2)/formate:CoB-CoM heterodisulfide,ferredoxin reductase subunit B1, gene hdrB1 (MMP1155), UniProt Q6LY38, EC 1.8.98.5, 1.8.98.6
  coenzyme B + coenzyme M + 2 reduced [2Fe-2S]-[ferredoxin] + 2 H(+) = coenzyme M-coenzyme B heterodisulfide + 2 H2 + 2 oxidized [2Fe-2S]-[ferredoxin] [RHEA:55748] PMID:24039260
  coenzyme B + coenzyme M + 2 reduced [2Fe-2S]-[ferredoxin] + 2 CO2 = coenzyme M-coenzyme B heterodisulfide + 2 formate + 2 oxidized [2Fe-2S]-[ferredoxin] [RHEA:55752] PMID:20534465, PMID:24039260
  Evidence for the pathway: curator inference
Step 1 of 1: H(2)/formate:CoB-CoM heterodisulfide,ferredoxin reductase subunit B2, gene hdrB2 (MMP1053), UniProt Q6LYD8, EC 1.8.98.5, 1.8.98.6
  coenzyme B + coenzyme M + 2 reduced [2Fe-2S]-[ferredoxin] + 2 H(+) = coenzyme M-coenzyme B heterodisulfide + 2 H2 + 2 oxidized [2Fe-2S]-[ferredoxin] [RHEA:55748] PMID:24039260
  coenzyme B + coenzyme M + 2 reduced [2Fe-2S]-[ferredoxin] + 2 CO2 = coenzyme M-coenzyme B heterodisulfide + 2 formate + 2 oxidized [2Fe-2S]-[ferredoxin] [RHEA:55752] PMID:20534465, PMID:24039260
  Function: Part of a complex that catalyzes the reversible reduction of CoM-S-S-CoB to the thiol-coenzymes H-S-CoM (coenzyme M) and H-S-CoB (coenzyme B).
  Evidence for the pathway: curator inference
Step 1 of 1: H(2)/formate:CoB-CoM heterodisulfide,ferredoxin reductase subunit C1, gene hdrC1 (MMP1154), UniProt Q6LY39, EC 1.8.98.5, 1.8.98.6
  coenzyme B + coenzyme M + 2 reduced [2Fe-2S]-[ferredoxin] + 2 H(+) = coenzyme M-coenzyme B heterodisulfide + 2 H2 + 2 oxidized [2Fe-2S]-[ferredoxin] [RHEA:55748] PMID:24039260
  coenzyme B + coenzyme M + 2 reduced [2Fe-2S]-[ferredoxin] + 2 CO2 = coenzyme M-coenzyme B heterodisulfide + 2 formate + 2 oxidized [2Fe-2S]-[ferredoxin] [RHEA:55752] PMID:20534465, PMID:24039260
  Cofactors: [4Fe-4S] cluster
  Function: Part of a complex that catalyzes the reversible reduction of CoM-S-S-CoB to the thiol-coenzymes H-S-CoM (coenzyme M) and H-S-CoB (coenzyme B).
  Evidence for the pathway: curator inference
Step 1 of 1: H(2)/formate:CoB-CoM heterodisulfide,ferredoxin reductase subunit C2, gene hdrC2 (MMP1054), UniProt Q6LYD7, EC 1.8.98.5, 1.8.98.6
  coenzyme B + coenzyme M + 2 reduced [2Fe-2S]-[ferredoxin] + 2 H(+) = coenzyme M-coenzyme B heterodisulfide + 2 H2 + 2 oxidized [2Fe-2S]-[ferredoxin] [RHEA:55748] PMID:24039260
  coenzyme B + coenzyme M + 2 reduced [2Fe-2S]-[ferredoxin] + 2 CO2 = coenzyme M-coenzyme B heterodisulfide + 2 formate + 2 oxidized [2Fe-2S]-[ferredoxin] [RHEA:55752] PMID:20534465, PMID:24039260
  Cofactors: [4Fe-4S] cluster
  Function: Part of a complex that catalyzes the reversible reduction of CoM-S-S-CoB to the thiol-coenzymes H-S-CoM (coenzyme M) and H-S-CoB (coenzyme B).
  Evidence for the pathway: curator inference
